Compound: all-trans-Decaprenyl diphosphate
KEGG compound C17432

## Properties
  Formula: C50H84O7P2
  Exact mass: 858.5692
  Mol weight: 859.14

## Reactions
  all-trans-Nonaprenyl diphosphate + Isopentenyl diphosphate <=> all-trans-Decaprenyl diphosphate + Diphosphate (R08747, EC 2.5.1.-)
  trans,trans-Farnesyl diphosphate + 7 Isopentenyl diphosphate <=> all-trans-Decaprenyl diphosphate + 7 Diphosphate (R09249, EC 2.5.1.91)

## Pathways
  Terpenoid backbone biosynthesis (map00900)
  Biosynthesis of secondary metabolites (map01110)

## Classification
  Lipids > PR  Prenol lipids > PR03 Polyprenols > PR0303 Bactoprenol diphosphates
  Phytochemical compounds > Terpenoids > Others > Polyterpenoids

## Cross-references
  PubChem: 96023782
  ChEBI: 61011
